Kinetic measurements of one enzymatic reaction
Escherichia coli: 8-oxo-dGTP diphosphatase (EC 3.6.1.55), mutT (P08337). Source: Multiple enzyme activities of Escherichia coli MutT protein for sanitization of DNA and RNA precursor pools (PMID 15850400).
  forward direction; cofactor Mg2+; rate law Michaelis-Menten; recombinant; pH 8, 30 °C; Vmax 6.167e-05 mol s^-1 g^-1, concentration(Mg2+) 0.008 M, concentration(8-oxo-dGDP) 1e-07 to 4e-06 M, Vmax/Km(8-oxo-dGDP) 1067 l g^-1 s^-1, Km(8-oxo-dGDP) 5.8e-08 M
Homo sapiens: 8-oxo-dGDP phosphatase (EC 3.6.1.58).
  forward direction; rate law Michaelis-Menten; recombinant; pH 8, 30 °C; Km(8-oxo-dGDP) 1.07e-05 ± 3.1e-06 M, Vmax/Km(8-oxo-dGDP) 0.33 ± 0.1617 l g^-1 s^-1, Vmax 3.533e-06 ± 5e-07 mol s^-1 g^-1, concentration(unknown compound) 1e-08 g, concentration(8-oxo-dGDP) 2.2e-06 to 2e-05 M

Reaction: H2O + 8-oxo-dGDP <-> Phosphate + 8-oxo-dGMP (SABIO-RK)